MNXR119657: reaction in the MetaNetX namespace

Reaction: a reduced cytochrome c4 (MNXM148845) = an oxidized cytochrome c4 (MNXM148930) + e(-) (MNXM861)
Not balanced or not checked.
Compounds:
- a reduced cytochrome c4 (MNXM148845; metacycM:Reduced-cytochromes-C4), C34H32FeN4O4S2*2, charge -2, SMILES [*]SC(C)C1=C(C)C2=CC3=C(C(C)S[*])C(C)=C4C=C5C(C)=C(CCC(=O)[O-])C6=[N+]5[Fe-2]5(N7C(=CC1=[N+]25)C(C)=C(CCC(=O)[O-])C7=C6)N43
- an oxidized cytochrome c4 (MNXM148930; metacycM:Oxidized-cytochromes-C4), C34H32FeN4O4S2*2, charge -1, SMILES [*]SC(C)C1=C(C)C2=CC3=C(C(C)S[*])C(C)=C4C=C5C(C)=C(CCC(=O)[O-])C6=[N+]5[Fe-]5(N7C(=CC1=[N+]25)C(C)=C(CCC(=O)[O-])C7=C6)N43
- e(-) (MNXM861; chebi:10545)

The same reaction in each source database:
- MetaCyc RXN-15828: an oxidized cytochrome c4 + E- => a reduced cytochrome c4
